Relations of Homo sapiens DYTN in Comparative Toxicogenomics Database, through Pathway Commons

DYTN is affected by benzo[a]pyrene [PMID 30157460]; fulvestrant [PMID 31601247].